Pathway figure: Conservation of epithelial-to-mesenchymal transition process in neural crest cells and metastatic cancer
Paper: Conservation of epithelial-to-mesenchymal transition process in neural crest cells and metastatic cancer. April Zhang, et al. Cells Tissues Organs. ;210(3):151-172. PMC8387394, F5
Possible Homo sapiens genes, matched automatically to the figure's text: FAS, FAF1, SHH, COL2A1, FOXD3, CCND2, SMO, CERS6, GLI2, GLI3, FOXE3, PAX6, VDAC1, BMI1, HIF1A, LGALS1, CDK4, SATB1, S100P, GSK3B, AKAP4, HES1, CRHR2, CCR2, SOX2, GLI1, STAT3, FOXR2, ZEB2

Caption: The FAS and Hedgehog signaling pathways involved in NCC development and MC progression. The FAS signaling pathway is involved in EMT during (A) NCC and (B) MC development. Both systems share similar signaling ligands and the downstream transcription factor FAF1. The Hedgehog signaling pathway is also involved in the process of EMT in(C) NCC and (D) MC development. Both systems share similar signaling ligands and downstream transcription factors, including GLI1, SNAIL, GLI2, and GLI3.
